Organism: Homo sapiens

Regulation collected from pathway and interaction resources:
Signalling regulators without a cited paper, each inhibits [this gene product]: CD40 [Wang]
AR (Androgen receptor) regulates transcription of [this gene product] [HTRIdb; PMID 20610535]
E2F4 (Transcription factor E2F4) regulates transcription of [this gene product] [HTRIdb; PMID 17531812]
hsa-miR-4530 targets the mRNA of [this gene product] [miRTarBase; PMID 33200790]
Binding partners, no direction known: MMS19 [HINT, IntAct; PMID 23585563, 28178521]

Intercellular roles and location: intracellular

Target: RTEL1
Identifier: Q9NZ71
Protein name: Regulator of telomere elongation helicase 1